microRNA: hsa-miR-487b-5p
Species: Homo sapiens
Database: miRTarBase
Content: experimentally tested microRNA to target interactions; genes are those of the organism named

Weak evidence from HITS-CLIP, PMID 19536157 (2):
AHCY, MC2R

Weak evidence from HITS-CLIP, PMID 21572407 (1):
ACTR5

Weak evidence from HITS-CLIP, PMID 23824327 (4):
- ST8SIA4 (ST8 alpha-N-acetyl-neuraminide alpha-2,8-sialyltransferase 4)
- PRKX (protein kinase cAMP-dependent X-linked catalytic subunit)
- AADAC (arylacetamide deacetylase)
- ZDHHC22 (zDHHC palmitoyltransferase 22)

Weak evidence from HITS-CLIP, PMID 27418678 (2):
- POU2F1 (POU class 2 homeobox 1)
- ZFHX3 (zinc finger homeobox 3)

Weak evidence from PAR-CLIP, HITS-CLIP, PMID 21572407 (1):
KPNA3

Weak evidence from PAR-CLIP, PMID 20371350 (3):
PANK3 PGGT1B RNF11

Weak evidence from PAR-CLIP, PMID 21572407 (2):
ANKS1A, GOLIM4

Weak evidence from PAR-CLIP, PMID 22012620 (3):
- CAPN1 (calpain 1)
- CRIM1 (cysteine rich transmembrane BMP regulator 1)
- YIPF4 (Yip1 domain family member 4)

Weak evidence from PAR-CLIP, PMID 22100165 (2):
- CDH7 (cadherin 7)
- SLC36A4 (solute carrier family 36 member 4)

Weak evidence from PAR-CLIP, PMID 22291592 (1):
- SH3BGRL (SH3 domain binding glutamate rich protein like)

Weak evidence from PAR-CLIP, PMID 23446348 (4):
EN2, GPBP1L1, H3C4, SERTAD3

Weak evidence from PAR-CLIP, PMID 23592263 (7):
- USP6NL (USP6 N-terminal like)
- RAB31 (RAB31, member RAS oncogene family)
- SMIM13 (small integral membrane protein 13)
- RAB14 (RAB14, member RAS oncogene family)
- POLR2D (RNA polymerase II subunit D)
- MDFIC (MyoD family inhibitor domain containing)
- FIGN (fidgetin, microtubule severing factor)

Weak evidence from PAR-CLIP, PMID 24398324 (3):
RMND5A, ZNF460, FZD6

Weak evidence from PAR-CLIP, PMID 26701625 (2):
IFNLR1, TMEM263

Weak evidence from PAR-CLIP, PMID 27292025 (1):
- ATP8B2 (ATPase phospholipid transporting 8B2)

Weak evidence from qRT-PCR, PMID 27739438 (2):
PROM1 NES
